MNXR101285: reaction in the MetaNetX namespace

Reaction: UDP + Nl3fn3m2masn = UDP-N-acetyl-alpha-D-glucosamine + L3fn3m2masn
Not balanced or not checked.
Compounds:
- UDP (MNXM1102128; chebi:58223), C9H11N2O12P2, charge -3, SMILES O=C1C=CN([C@@H]2O[C@H](COP(=O)([O-])OP(=O)([O-])[O-])[C@@H](O)[C@H]2O)C(=O)N1
- Nl3fn3m2masn (MNXM165016; biggM:nl3fn3m2masn)
- UDP-N-acetyl-alpha-D-glucosamine (MNXM1104529; chebi:57705), C17H25N3O17P2, charge -2, SMILES CC(=O)N[C@H]1[C@@H](OP(=O)([O-])OP(=O)([O-])OC[C@H]2O[C@@H](N3C=CC(=O)NC3=O)[C@H](O)[C@@H]2O)O[C@H](CO)[C@@H](O)[C@@H]1O
- L3fn3m2masn (MNXM163838; biggM:l3fn3m2masn)

The same reaction in each source database:
- BiGG M13N14N3T2g: H+ + UDP C9H11N2O12P2 + Nl3fn3m2masn[g] = UDP-N-acetyl-D-glucosamine + L3fn3m2masn[g]
